Organism: Mus musculus

Receptors in cell-cell communication lists:
Plxna1 (Plexin-A1): listed by Cain 2020, LIANA mouse consensus, OmniPath ligrecextra, Skelly 2018; PMID 32196115
Plxna2 (Plexin-A2): listed by Cain 2020, LIANA mouse consensus, OmniPath ligrecextra, Skelly 2018; PMID 32196115
Plxna3 (Plexin-A3): listed by Cain 2020, LIANA mouse consensus, OmniPath ligrecextra, Skelly 2018; PMID 32196115
Plxna4 (Plexin-A4): listed by Cain 2020, LIANA mouse consensus, OmniPath ligrecextra, Skelly 2018; PMID 32196115

Ligand: Farp2
Protein name: FERM, ARHGEF and pleckstrin domain-containing protein 2